One subsystem of Thomas2014 - The effect of aspirin resistance on platelet metabolism (constraint-based modelling) (BioModels MODEL1401290000), a genome-scale metabolic model of an unnamed organism: 70 reactions and 21 genes.

1. GPAM hs 16 0
   Glycerol 3-phosphate cytosol + Palmitoyl-CoA (n-C16:0CoA) cytosol → Coenzyme A cytosol + alpha hs 16 0  (cytosol)
   Genes: 57678

2. AGPAT1 16 0 16 0
   alpha hs 16 0 + Palmitoyl-CoA (n-C16:0CoA) cytosol → pa hs 16 0 16 0 + Coenzyme A cytosol  (cytosol)
   Genes: 137964 or 56894 or 10554 or 10555 or 55326 or 56895

3. Phosphatidic acid phosphatase (C16:0, C16:0)
   H2O cytosol + pa hs 16 0 16 0 → dag hs 16 0 16 0 + Phosphate cytosol  (cytosol)
   Genes: 8611 or 8612 or 8613

4. Diacylglycerol phosphate kinase (homo sapiens, C16:0, C16:0)
   H+ cytosol + ADP cytosol + pa hs 16 0 16 0 ⇌ ATP cytosol + dag hs 16 0 16 0  (cytosol)
   Genes: 1606 or 1607 or 1608 or 1609 or 9162 or 8525 or 8526 or 8527 or 160851

5. LPS2 16 0 16 0
   H2O cytosol + dag hs 16 0 16 0 → Hexadecanoate (n-C16:0) cytosol + H+ cytosol + mag hs 16 0  (cytosol)
   Genes: 4023

6. DAGK hs 16 0 18 0
   pa hs 16 0 18 0 + ADP cytosol + H+ cytosol ⇌ ATP cytosol + diacylglycerol (homo sapiens, C16:0, C18:0) cytosol  (cytosol)
   Genes: 1606 or 1607 or 1608 or 1609 or 9162 or 8525 or 8526 or 8527 or 160851

7. LPS2 16 0 18 0
   diacylglycerol (homo sapiens, C16:0, C18:0) cytosol + H2O cytosol → mag hs 16 0 + H+ cytosol + octadecanoate (n-C18:0) cytosol  (cytosol)
   Genes: 4023

8. Diacylglycerol phosphate kinase (homo sapiens, C16:0, C18:1)
   H+ cytosol + ADP cytosol + pa hs 16 0 18 1 ⇌ ATP cytosol + diacylglycerol (homo sapiens, C16:0, C18:1) cytosol  (cytosol)
   Genes: 1606 or 1607 or 1608 or 1609 or 9162 or 8525 or 8526 or 8527 or 160851

9. LPS2 16 0 18 1
   H2O cytosol + diacylglycerol (homo sapiens, C16:0, C18:1) cytosol → H+ cytosol + octadecenoate (n-C18:1) cytosol + mag hs 16 0  (cytosol)
   Genes: 4023

10. Diacylglycerol phosphate kinase (homo sapiens, C16:0, C18:2)
   H+ cytosol + ADP cytosol + pa hs 16 0 18 2 ⇌ ATP cytosol + dag hs 16 0 18 2  (cytosol)
   Genes: 1606 or 1607 or 1608 or 1609 or 9162 or 8525 or 8526 or 8527 or 160851

11. LPS2 16 0 18 2
   H2O cytosol + dag hs 16 0 18 2 → linoleic acid (all cis C18:2) n-6 cytosol + H+ cytosol + mag hs 16 0  (cytosol)
   Genes: 4023

12. DAGK hs 16 0 20 4
   pa hs 16 0 20 4 + H+ cytosol + ADP cytosol ⇌ ATP cytosol + dag hs 16 0 20 4  (cytosol)
   Genes: 1606 or 1607 or 1608 or 1609 or 9162 or 8525 or 8526 or 8527 or 160851

13. LPS2 16 0 20 4
   H2O cytosol + dag hs 16 0 20 4 → arachidonic acid cytosol + H+ cytosol + mag hs 16 0  (cytosol)
   Genes: 4023

14. DAGK hs 18 0 18 0
   H+ cytosol + ADP cytosol + pa hs 18 0 18 0 ⇌ dag hs 18 0 18 0 + ATP cytosol  (cytosol)
   Genes: 1606 or 1607 or 1608 or 1609 or 9162 or 8525 or 8526 or 8527 or 160851

15. LPS2 18 0 18 0
   H2O cytosol + dag hs 18 0 18 0 → H+ cytosol + octadecanoate (n-C18:0) cytosol + monoacylglycerol 2 (homo sapiens C18:0) cytosol  (cytosol)
   Genes: 4023

16. DAGK hs 18 0 18 1
   H+ cytosol + ADP cytosol + pa hs 18 0 18 1 ⇌ ATP cytosol + dag hs 18 0 18 1  (cytosol)
   Genes: 1606 or 1607 or 1608 or 1609 or 9162 or 8525 or 8526 or 8527 or 160851

17. LPS2 18 0 18 1
   H2O cytosol + dag hs 18 0 18 1 → monoacylglycerol 2 (homo sapiens C18:0) cytosol + H+ cytosol + octadecenoate (n-C18:1) cytosol  (cytosol)
   Genes: 4023

18. DAGK hs 18 0 18 2
   H+ cytosol + pa hs 18 0 18 2 + ADP cytosol ⇌ ATP cytosol + dag hs 18 0 18 2  (cytosol)
   Genes: 1606 or 1607 or 1608 or 1609 or 9162 or 8525 or 8526 or 8527 or 160851

19. LPS2 18 0 18 2
   dag hs 18 0 18 2 + H2O cytosol → monoacylglycerol 2 (homo sapiens C18:0) cytosol + linoleic acid (all cis C18:2) n-6 cytosol + H+ cytosol  (cytosol)
   Genes: 4023

20. DAGK hs 18 0 20 4
   phosphatidic acid (homo sapiens, C18:0, C20:4) cytosol + H+ cytosol + ADP cytosol ⇌ ATP cytosol + diacylglycerol (homo sapiens, C18:0, C20:4) cytosol  (cytosol)
   Genes: 1606 or 1607 or 1608 or 1609 or 9162 or 8525 or 8526 or 8527 or 160851

21. LPS2 18 0 20 4
   H2O cytosol + diacylglycerol (homo sapiens, C18:0, C20:4) cytosol → monoacylglycerol 2 (homo sapiens C18:0) cytosol + H+ cytosol + arachidonic acid cytosol  (cytosol)
   Genes: 4023

22. Diacylglycerol phosphate kinase (homo sapiens, C18:1,C18:1)
   pa hs 18 1 18 1 + ADP cytosol + H+ cytosol ⇌ ATP cytosol + dag hs 18 1 18 1  (cytosol)
   Genes: 1606 or 1607 or 1608 or 1609 or 9162 or 8525 or 8526 or 8527 or 160851

23. LPS2 18 1 18 1
   H2O cytosol + dag hs 18 1 18 1 → monoacylglycerol 2(homo sapiens C18:1) cytosol + octadecenoate (n-C18:1) cytosol + H+ cytosol  (cytosol)
   Genes: 4023

24. Diacylglycerol phosphate kinase (homo sapiens, C18:1,C18:2)
   H+ cytosol + ADP cytosol + pa hs 18 1 18 2 ⇌ ATP cytosol + dag hs 18 1 18 2  (cytosol)
   Genes: 1606 or 1607 or 1608 or 1609 or 9162 or 8525 or 8526 or 8527 or 160851

25. LPS2 18 1 18 2
   dag hs 18 1 18 2 + H2O cytosol → linoleic acid (all cis C18:2) n-6 cytosol + H+ cytosol + monoacylglycerol 2(homo sapiens C18:1) cytosol  (cytosol)
   Genes: 4023

26. DAGK hs 18 1 20 4
   H+ cytosol + ADP cytosol + pa hs 18 1 20 4 ⇌ dag hs 18 1 20 4 + ATP cytosol  (cytosol)
   Genes: 1606 or 1607 or 1608 or 1609 or 9162 or 8525 or 8526 or 8527 or 160851

27. LPS2 18 1 20 4
   dag hs 18 1 20 4 + H2O cytosol → monoacylglycerol 2(homo sapiens C18:1) cytosol + arachidonic acid cytosol + H+ cytosol  (cytosol)
   Genes: 4023

28. DAGK hs 18 2 18 2
   H+ cytosol + ADP cytosol + pa hs 18 2 18 2 ⇌ dag hs 18 2 18 2 + ATP cytosol  (cytosol)
   Genes: 1606 or 1607 or 1608 or 1609 or 9162 or 8525 or 8526 or 8527 or 160851

29. LPS2 18 2 18 2
   H2O cytosol + dag hs 18 2 18 2 → H+ cytosol + linoleic acid (all cis C18:2) n-6 cytosol + mag hs 18 2  (cytosol)
   Genes: 4023

30. DAGK hs 18 2 20 4
   ADP cytosol + H+ cytosol + pa hs 18 2 20 4 ⇌ dag hs 18 2 20 4 + ATP cytosol  (cytosol)
   Genes: 1606 or 1607 or 1608 or 1609 or 9162 or 8525 or 8526 or 8527 or 160851

31. LPS2 18 2 20 4
   dag hs 18 2 20 4 + H2O cytosol → arachidonic acid cytosol + H+ cytosol + mag hs 18 2  (cytosol)
   Genes: 4023

32. DAGK hs 20 4 20 4
   pa hs 20 4 20 4 + ADP cytosol + H+ cytosol ⇌ dag hs 20 4 20 4 + ATP cytosol  (cytosol)
   Genes: 1606 or 1607 or 1608 or 1609 or 9162 or 8525 or 8526 or 8527 or 160851

33. LPS2 20 4 20 4
   dag hs 20 4 20 4 + H2O cytosol → H+ cytosol + arachidonic acid cytosol + monoglycerol 2 (homo sapiens C20:4) cytosol  (cytosol)
   Genes: 4023

34. LPS3 hs 20 4
   H2O cytosol + monoglycerol 2 (homo sapiens C20:4) cytosol → Glycerol cytosol + arachidonic acid cytosol + H+ cytosol  (cytosol)
   Genes: 11343

35. LPS3 hs 18 2
   H2O cytosol + mag hs 18 2 → Glycerol cytosol + linoleic acid (all cis C18:2) n-6 cytosol + H+ cytosol  (cytosol)
   Genes: 11343

36. LPS3 hs 18 1
   monoacylglycerol 2(homo sapiens C18:1) cytosol + H2O cytosol → octadecenoate (n-C18:1) cytosol + H+ cytosol + Glycerol cytosol  (cytosol)
   Genes: 11343

37. LPS3 hs 18 0
   monoacylglycerol 2 (homo sapiens C18:0) cytosol + H2O cytosol → Glycerol cytosol + H+ cytosol + octadecanoate (n-C18:0) cytosol  (cytosol)
   Genes: 11343

38. LPS3 hs 16 0
   H2O cytosol + mag hs 16 0 → Glycerol cytosol + H+ cytosol + Hexadecanoate (n-C16:0) cytosol  (cytosol)
   Genes: 11343

39. AGPAT1 16 0 18 0
   alpha hs 16 0 + Stearoyl-CoA (n-C18:0CoA) cytosol → Coenzyme A cytosol + pa hs 16 0 18 0  (cytosol)
   Genes: 137964 or 56894 or 10554 or 10555 or 55326 or 56895

40. PPAP 16 0 18 0
   pa hs 16 0 18 0 + H2O cytosol → Phosphate cytosol + diacylglycerol (homo sapiens, C16:0, C18:0) cytosol  (cytosol)
   Genes: 8611 or 8612 or 8613

41. AGPAT1 16 0 18 1
   Octadecenoyl-CoA (n-C18:1CoA) cytosol + alpha hs 16 0 → pa hs 16 0 18 1 + Coenzyme A cytosol  (cytosol)
   Genes: 137964 or 56894 or 10554 or 10555 or 55326 or 56895

42. Phosphatidic acid phosphatase (C16:0, C18:1)
   H2O cytosol + pa hs 16 0 18 1 → Phosphate cytosol + diacylglycerol (homo sapiens, C16:0, C18:1) cytosol  (cytosol)
   Genes: 8611 or 8612 or 8613

43. AGPAT1 16 0 18 2
   alpha hs 16 0 + linoleic coenzyme A cytosol → pa hs 16 0 18 2 + Coenzyme A cytosol  (cytosol)
   Genes: 137964 or 56894 or 10554 or 10555 or 55326 or 56895

44. Phosphatidic acid phosphatase (C16:0, C18:2)
   H2O cytosol + pa hs 16 0 18 2 → dag hs 16 0 18 2 + Phosphate cytosol  (cytosol)
   Genes: 8611 or 8612 or 8613

45. AGPAT1 16 0 20 4
   C20:4-CoA cytosol + alpha hs 16 0 → pa hs 16 0 20 4 + Coenzyme A cytosol  (cytosol)
   Genes: 137964 or 56894 or 10554 or 10555 or 55326 or 56895

46. PPAP 16 0 20 4
   H2O cytosol + pa hs 16 0 20 4 → dag hs 16 0 20 4 + Phosphate cytosol  (cytosol)
   Genes: 8611 or 8612 or 8613

47. GPAM hs 18 0
   Stearoyl-CoA (n-C18:0CoA) cytosol + Glycerol 3-phosphate cytosol → Coenzyme A cytosol + alpha hs 18 0  (cytosol)
   Genes: 57678

48. AGPAT1 18 0 18 0
   Stearoyl-CoA (n-C18:0CoA) cytosol + alpha hs 18 0 → Coenzyme A cytosol + pa hs 18 0 18 0  (cytosol)
   Genes: 137964 or 56894 or 10554 or 10555 or 55326 or 56895

49. PPAP 18 0 18 0
   H2O cytosol + pa hs 18 0 18 0 → Phosphate cytosol + dag hs 18 0 18 0  (cytosol)
   Genes: 8611 or 8612 or 8613

50. AGPAT1 18 0 18 1
   Octadecenoyl-CoA (n-C18:1CoA) cytosol + alpha hs 18 0 → pa hs 18 0 18 1 + Coenzyme A cytosol  (cytosol)
   Genes: 137964 or 56894 or 10554 or 10555 or 55326 or 56895

51. PPAP 18 0 18 1
   pa hs 18 0 18 1 + H2O cytosol → Phosphate cytosol + dag hs 18 0 18 1  (cytosol)
   Genes: 8611 or 8612 or 8613

52. AGPAT1 18 0 18 2
   linoleic coenzyme A cytosol + alpha hs 18 0 → pa hs 18 0 18 2 + Coenzyme A cytosol  (cytosol)
   Genes: 137964 or 56894 or 10554 or 10555 or 55326 or 56895

53. PPAP 18 0 18 2
   H2O cytosol + pa hs 18 0 18 2 → dag hs 18 0 18 2 + Phosphate cytosol  (cytosol)
   Genes: 8611 or 8612 or 8613

54. AGPAT1 18 0 20 4
   C20:4-CoA cytosol + alpha hs 18 0 → phosphatidic acid (homo sapiens, C18:0, C20:4) cytosol + Coenzyme A cytosol  (cytosol)
   Genes: 137964 or 56894 or 10554 or 10555 or 55326 or 56895

55. PPAP 18 0 20 4
   H2O cytosol + phosphatidic acid (homo sapiens, C18:0, C20:4) cytosol → Phosphate cytosol + diacylglycerol (homo sapiens, C18:0, C20:4) cytosol  (cytosol)
   Genes: 8611 or 8612 or 8613

56. GPAM hs 18 1
   Glycerol 3-phosphate cytosol + Octadecenoyl-CoA (n-C18:1CoA) cytosol → Coenzyme A cytosol + alpha hs 18 1  (cytosol)
   Genes: 57678

57. AGPAT1 18 1 18 1
   Octadecenoyl-CoA (n-C18:1CoA) cytosol + alpha hs 18 1 → pa hs 18 1 18 1 + Coenzyme A cytosol  (cytosol)
   Genes: 137964 or 56894 or 10554 or 10555 or 55326 or 56895

58. Phosphatidic acid phosphatase (C18:1,C18:1)
   H2O cytosol + pa hs 18 1 18 1 → dag hs 18 1 18 1 + Phosphate cytosol  (cytosol)
   Genes: 8611 or 8612 or 8613

59. AGPAT1 18 1 18 2
   linoleic coenzyme A cytosol + alpha hs 18 1 → pa hs 18 1 18 2 + Coenzyme A cytosol  (cytosol)
   Genes: 137964 or 56894 or 10554 or 10555 or 55326 or 56895

60. Phosphatidic acid phosphatase (C18:1,C18:2)
   H2O cytosol + pa hs 18 1 18 2 → Phosphate cytosol + dag hs 18 1 18 2  (cytosol)
   Genes: 8611 or 8612 or 8613

61. AGPAT1 18 1 20 4
   C20:4-CoA cytosol + alpha hs 18 1 → Coenzyme A cytosol + pa hs 18 1 20 4  (cytosol)
   Genes: 137964 or 56894 or 10554 or 10555 or 55326 or 56895

62. PPAP 18 1 20 4
   H2O cytosol + pa hs 18 1 20 4 → Phosphate cytosol + dag hs 18 1 20 4  (cytosol)
   Genes: 8611 or 8612 or 8613

63. GPAM hs 18 2
   Glycerol 3-phosphate cytosol + linoleic coenzyme A cytosol → Coenzyme A cytosol + alpha hs 18 2  (cytosol)
   Genes: 57678

64. AGPAT1 18 2 18 2
   linoleic coenzyme A cytosol + alpha hs 18 2 → pa hs 18 2 18 2 + Coenzyme A cytosol  (cytosol)
   Genes: 137964 or 56894 or 10554 or 10555 or 55326 or 56895

65. PPAP 18 2 18 2
   H2O cytosol + pa hs 18 2 18 2 → Phosphate cytosol + dag hs 18 2 18 2  (cytosol)
   Genes: 8611 or 8612 or 8613

66. AGPAT1 18 2 20 4
   C20:4-CoA cytosol + alpha hs 18 2 → pa hs 18 2 20 4 + Coenzyme A cytosol  (cytosol)
   Genes: 137964 or 56894 or 10554 or 10555 or 55326 or 56895

67. PPAP 18 2 20 4
   pa hs 18 2 20 4 + H2O cytosol → Phosphate cytosol + dag hs 18 2 20 4  (cytosol)
   Genes: 8611 or 8612 or 8613

68. GPAM hs 20 4
   C20:4-CoA cytosol + Glycerol 3-phosphate cytosol → alpha hs 20 4 + Coenzyme A cytosol  (cytosol)
   Genes: 57678

69. AGPAT1 20 4 20 4
   C20:4-CoA cytosol + alpha hs 20 4 → pa hs 20 4 20 4 + Coenzyme A cytosol  (cytosol)
   Genes: 137964 or 56894 or 10554 or 10555 or 55326 or 56895

70. PPAP 20 4 20 4
   H2O cytosol + pa hs 20 4 20 4 → dag hs 20 4 20 4 + Phosphate cytosol  (cytosol)
   Genes: 8611 or 8612 or 8613

Subsystem: Expanded DAG metabolism